Triazolam
Pan troglodytes, Comparative Toxicogenomics Database, MeSH D014229

Interactions in context:
- Triazolam promotes the reaction [CYP3A4 protein results in increased oxidation of 7-benzyloxy-4-trifluoromethylcoumarin] (PMID 19299527)
